Fluorenes
Homo sapiens, Comparative Toxicogenomics Database, MeSH D005449

Effects on cell and tissue processes:
- Fluorenes affects cholesterol metabolic process, in Serum (PMID 22421054)
- Fluorenes affects developmental process involved in reproduction, in Body Regions (PMID 32832841)
- Fluorenes results in increased lipid biosynthetic process, in Body Regions (PMID 32832841)
